PF-543
Mus musculus, Comparative Toxicogenomics Database, MeSH C573330

Interactions in context:
- PF-543 inhibits the reaction [Lipopolysaccharides results in increased cleavage of CASP3 protein] (PMID 38218310)
- PF-543 inhibits the reaction [Lipopolysaccharides results in increased expression of GSDMD protein] (PMID 38218310)
- PF-543 inhibits the reaction [Lipopolysaccharides results in increased expression of IL1B protein] (PMID 38218310)
- PF-543 inhibits the reaction [Lipopolysaccharides results in increased expression of NLRP3 protein] (PMID 38218310)
- PF-543 inhibits the reaction [Lipopolysaccharides results in increased phosphorylation of and affects the localization of PKM protein] (PMID 38218310)

Effects on cell and tissue processes:
- PF-543 inhibits the reaction [Lipopolysaccharides results in increased positive regulation of apoptotic process], in Lung (PMID 38218310)
- PF-543 inhibits the reaction [Lipopolysaccharides results in increased positive regulation of apoptotic process], in Lung, Endothelial Cells, Cells, Cultured (PMID 38218310)
- PF-543 inhibits the reaction [Lipopolysaccharides results in increased positive regulation of pyroptosis], in Lung (PMID 38218310)
- PF-543 inhibits the reaction [Lipopolysaccharides results in increased positive regulation of pyroptosis], in Lung, Endothelial Cells, Cells, Cultured (PMID 38218310)
